# FAD synthase
EC 2.7.7.2
Class: Transferases > Transferring phosphorus-containing groups > Nucleotidyltransferases
Systematic name: ATP:FMN adenylyltransferase
Also called: FAD pyrophosphorylase; riboflavin mononucleotide adenylyltransferase; adenosine triphosphate-riboflavin mononucleotide transadenylase; adenosine triphosphate-riboflavine mononucleotide transadenylase; riboflavin adenine dinucleotide pyrophosphorylase; riboflavine adenine dinucleotide adenylyltransferase; flavin adenine dinucleotide synthetase; FADS; FMN adenylyltransferase; FAD synthetase (misleading)

## Reaction
ATP + FMN = diphosphate + FAD

## Reactions in KEGG
ATP + FMN <=> Diphosphate + FAD (R00161)

## Substrates
ATP; FMN

## Products
diphosphate; FAD

## Pathways
Riboflavin metabolism (map00740)
Metabolic pathways (map01100)
Biosynthesis of secondary metabolites (map01110)

## Comment
Requires Mg2+ and is highly specific for ATP as phosphate donor [5]. The cofactors FMN and FAD participate in numerous processes in all organisms, including mitochondrial electron transport, photosynthesis, fatty-acid oxidation, and metabolism of vitamin B6, vitamin B12 and folates [3]. While monofunctional FAD synthetase is found in eukaryotes and in some prokaryotes, most prokaryotes have a bifunctional enzyme that exhibits both this activity and that of EC 2.7.1.26, riboflavin kinase [3,5].

## Orthologs
FAD synthetase (RIBF, K22949): Arabidopsis AT5G08340, AT5G23330
FAD synthetase (FLAD1, K00953): human FLAD1; budding yeast FAD1
FAD synthetase (ribL, K14656)
riboflavin kinase / FMN adenylyltransferase (ribF, K11753): E. coli ribF

## History
EC 2.7.7.2 created 1961, modified 2007, modified 2020

## References
GIRI KV et al. Studies on flavinadenine dinucleotide-synthesizing enzyme in plants. Biochem J 75:381-6 (1960) PMID:13828163
SCHRECKER AW and KORNBERG A. Reversible enzymatic synthesis of flavin-adenine dinucleotide. J Biol Chem 182:795-803 (1950) PMID:19994476
Sandoval FJ and Roje S. An FMN hydrolase is fused to a riboflavin kinase homolog in plants. J Biol Chem 280:38337-45 (2005) PMID:16183635
Oka M and McCormick DB. Complete purification and general characterization of FAD synthetase from rat liver. J Biol Chem 262:7418-22 (1987) PMID:3034893
Brizio C et al. Over-expression in Escherichia coli and characterization of two recombinant isoforms of human FAD synthetase. Biochem Biophys Res Commun 344:1008-16 (2006) PMID:16643857
